Outer capsid protein VP4 (UniProt Q9WAK5, HMDBP14316); also called Hemagglutinin

Organism: Rotavirus A human/JPN/YO/1977 G3P1A[8]
Specific function: Spike-forming protein that mediates virion attachment to the host epithelial cell receptors and plays a major role in cell penetration, determination of host range restriction and virulence. Rotavirus attachment and entry into the host cell probably involves multiple sequential contacts between the outer capsid proteins VP4 and VP7, and the cell receptors. It is subsequently lost, together with VP7, following virus entry into the host cell. Following entry into the host cell, low intracellular or intravesicular Ca(2+) concentration probably causes the calcium-stabilized VP7 trimers to dissociate from the virion. This step is probably necessary for the membrane-disrupting entry step and the release of VP4, which is locked onto the virion by VP7. During the virus exit from the host cell, VP4 seems to be required to target the newly formed virions to the host cell lipid rafts.Forms the spike 'foot' and 'body' and acts as a membrane permeabilization protein that mediates release of viral particles from endosomal compartments into the cytoplasm. During entry, the part of VP5* that protrudes from the virus folds back on itself and reorganizes from a local dimer to a trimer. This reorganization may be linked to membrane penetration by exposing VP5* hydrophobic region. In integrin-dependent strains, VP5* targets the integrin heterodimer ITGA2/ITGB1 for cell attachment.Forms the head of the spikes and mediates the recognition of specific host cell surface glycans. It is the viral hemagglutinin and an important target of neutralizing antibodies. In sialic acid-dependent strains, VP8* binds to host cell sialic acid, most probably a ganglioside, providing the initial contact. In some other strains, VP8* mediates the attachment to histo-blood group antigens (HBGAs) for viral entry.
Domains: Rota_VP4_MID (PF17477), VP4_helical (PF17478)

Gene Ontology
Biological process: virion attachment to host cell; permeabilization of host organelle membrane involved in viral entry into host cell; viral entry via permeabilization of inner membrane
Cellular component: host cytoskeleton; host cell rough endoplasmic reticulum; host cell endoplasmic reticulum-Golgi intermediate compartment; viral outer capsid; host cell plasma membrane; membrane

References
PMID 16575520, PMID 10229272, PMID 11907248